n-THgtg8 (MGI:MGI:4413898)
GO-CAM causal activity model. Organism: Mus musculus.

Annotated activities:
- n-THgtg8 acts causally upstream of or within translational elongation [author statement supported by traceable reference: PMID 3641049]
- n-THgtg8 has triplet codon-amino acid adaptor activity [sequence similarity: PMID 3641049]
Other statements:
- n-THgtg8 has no recorded location [no data found: GO_REF:0000015]